MNXR166103: protein-serine/threonine phosphatase

Reaction: O-phospho-L-seryl-[protein] (MNXM1090331) + H2O (WATER) = L-seryl-[protein] (MNXM1091328) + phosphate (MNXM9)
Not balanced or not checked.
Compounds:
- O-phospho-L-seryl-[protein] (MNXM1090331; rheaG:11604)
- H2O (WATER; mnx:WATER), H2O, charge 0, SMILES [H]O[H]
- L-seryl-[protein] (MNXM1091328; rheaG:9863)
- phosphate (MNXM9; chebi:43474), HO4P, charge -2, SMILES [H]OP(=O)([O-])[O-]
EC numbers: 3.1.3.16 (protein-serine/threonine phosphatase)

The same reaction in each source database:
- Rhea 20629: O-phospho-L-seryl-[protein] + H2O = L-seryl-[protein] + phosphate
